A glycan

Properties:
* Mass: 1304.1 (Cer)
* Composition: (Gal)2 (Glc)1 (GlcNAc)1 (Neu5Gc)2 (Cer)1

The glycan described above: (Gal)2 (Glc)1 (GlcNAc)1 (Neu5Gc)2 (Cer)1
KEGG glycan G01823

Cross-references:
* CCSD
* GlyTouCan: G69161BS
* JCGGDB: JCGG-STR025657
* GlycoEpitope: EP0307
